A lipid-related gene of Mus musculus (LIPID MAPS Proteome Database).

EC Number: 3.5.1.-
Enzyme Regulation: Activated by Ca(2+) and inhibited by Zn(2+). {ECO:0000250}.
Function: Hydrolyzes only phytoceramide into phytosphingosine and free fatty acid. Does not have reverse activity (By similarity). {ECO:0000250}.
Similarity: Belongs to the alkaline ceramidase family. {ECO:0000305}.
Subcellular Location: Endoplasmic reticulum membrane {ECO:0000250}; Multi-pass membrane protein {ECO:0000250}. Golgi apparatus membrane {ECO:0000250}; Multi-pass membrane protein {ECO:0000250}.
KEGG pathways: Sphingolipid metabolism
Reactome pathways: Sphingolipid de novo biosynthesis; Sphingolipid metabolism
GO function: phytoceramidase activity (IEA)
GO process: ceramide metabolic process (IEA); phytosphingosine biosynthetic process (IEA); positive regulation of cell proliferation (IEA); sphingosine biosynthetic process (IEA)
GO component: integral component of endoplasmic reticulum membrane (IEA); integral component of Golgi membrane (IEA)
Domains: Ceramidase

This is Acer3, alkaline ceramidase 3 (Mus musculus).